EC 2.8.1.3: thiosulfate-thiol sulfurtransferase (BRENDA)
BRENDA pathways: non-pathway related
KEGG pathways: Glutathione metabolism; Microbial metabolism in diverse environments; Sulfur metabolism
MetaCyc pathways: thiosulfate disproportionation I (thiol-dependent); thiosulfate disproportionation IV (rhodanese)

Protein:
- Acinetobacter calcoaceticus [Aird 1990]
- Red Star brand; Saccharomyces cerevisiae [Uhteg 1979, Chauncey 1983a, Chauncey 1983b]
- lwolffi; Acinetobacter calcoaceticus [Aird 1987]
- TSTD1 (Q8NFU3) (cf. EC 2.8.1.1); Homo sapiens [Libiad 2018]

Reaction and mechanism:
- thiosulfate + 2 glutathione = sulfite + glutathione disulfide + sulfide (mechanism); Saccharomyces cerevisiae [Chauncey 1983a]
- thiosulfate + 2 glutathione = sulfite + glutathione disulfide + sulfide (mechanism varies with the acceptor substrate employed); Acinetobacter calcoaceticus [Aird 1987]
- thiosulfate + 2 glutathione = sulfite + glutathione disulfide + sulfide (mechanism, substrates add in a random fashion); Saccharomyces cerevisiae [Uhteg 1979]

Natural substrates and products:
- thiosulfate + glutathione -> sulfite + glutathione disulfide + sulfide; Saccharomyces cerevisiae [Uhteg 1979, Chauncey 1983a, Chauncey 1983b]

Substrates and products:
- the enzyme has two distinct closely situated substrate binding sites, one for compounds with an RSO3-structure and one for the sulfhydryl substrate; Saccharomyces cerevisiae [Uhteg 1979]
- benzenethiosulfonate + glutathione -> ? (rapid equilibrium-ordered mechanism with glutathione as leading substrate; product: glutathione persulfide as an immediate product); Saccharomyces cerevisiae [Chauncey 1983b]
- L-cysteine + glutathione -> ?; Saccharomyces cerevisiae [Uhteg 1979]
- thiosulfate + cyanide -> ?; Acinetobacter calcoaceticus [Aird 1987]
- thiosulfate + cyanide -> sulfite + thiocyanate; Homo sapiens [Libiad 2018]
- thiosulfate + dithiothreitol -> ?; Acinetobacter calcoaceticus [Aird 1987]
- thiosulfate + glutathione -> ? + glutathione disulfide; Homo sapiens [Libiad 2018]
- thiosulfate + glutathione -> sulfite + glutathione disulfide + sulfide (product: the primary product is glutathione hydrodisulfide, which reacts with glutathione to give oxidized glutathione and sulfide); Saccharomyces cerevisiae [Uhteg 1979, Chauncey 1983a, Chauncey 1983b]
- thiosulfate + thioredoxin -> ?; Homo sapiens [Libiad 2018]

Inhibitors (-):
- alkylation of cysteine residues with iodoacetate or iodoacetamide does not inactivate; Saccharomyces cerevisiae [Chauncey 1983a]
- benzene sulfinate (competitive with both substrates); Saccharomyces cerevisiae [Chauncey 1983b]
- benzene thiosulfonate (competitive with both substrates); Saccharomyces cerevisiae [Uhteg 1979]
- oxidized glutathione (product inhibition, competitive with glutathione); Saccharomyces cerevisiae [Uhteg 1979]
- sulfate; Acinetobacter calcoaceticus, Saccharomyces cerevisiae [Aird 1987, Uhteg 1979]
- sulfate (non-competitive inhibition when glutathione is the varied substrate); Saccharomyces cerevisiae [Chauncey 1983b]
- Sulfide (product inhibition, competitive versus both substrates); Saccharomyces cerevisiae [Uhteg 1979]
- sulfite (competitive inhibition when glutathione is the varied substrate); Saccharomyces cerevisiae [Chauncey 1983b]
- sulfite (competitive with respect to dithiothreitol, non-competitive with respect to thiosulfate); Acinetobacter calcoaceticus [Aird 1987]
- sulfite (product inhibition, competitive versus both substrates); Saccharomyces cerevisiae [Uhteg 1979]

Ki:
- 118 mM for sulfate (pH 8.5, 27°C); Acinetobacter calcoaceticus [Aird 1987]

KM:
- 0.24 mM for Benzenethiosulfonate (pH 8.1, 37°C); Saccharomyces cerevisiae [Chauncey 1983b]
- 0.89 mM for glutathione (pH 8.1, 37°C, with benzenethiosulfonate as the other substrate); Saccharomyces cerevisiae [Chauncey 1983b]
- 11 mM for glutathione (37°C, pH 7.4); Homo sapiens [Libiad 2018]
- 17 mM for thiosulfate (cosubstrate glutathione, 37°C, pH 7.4); Homo sapiens [Libiad 2018]
- 2.9 mM for thiosulfate (pH 8.1, 37°C); Saccharomyces cerevisiae [Chauncey 1983b]
- 3 mM for cyanide (pH 8.5, 27°C); Acinetobacter calcoaceticus [Aird 1987]
- 3.2 mM for thiosulfate (pH 8.5, 27°C); Acinetobacter calcoaceticus [Aird 1987]
- 4 mM for glutathione (pH 8.1, 37°C, with thiosulfate as the other substrate); Saccharomyces cerevisiae [Chauncey 1983b]

kcat:
- 0.43 s-1 for thiosulfate (37°C, pH 7.4); Homo sapiens [Libiad 2018]

kcat/KM:
- 0.025 mM-1 s-1 for thiosulfate (37°C, pH 7.4); Homo sapiens [Libiad 2018]
- 0.039 mM-1 s-1 for glutathione (37°C, pH 7.4); Homo sapiens [Libiad 2018]

Specific activity:
- 1670 µmol/min/mg; Acinetobacter calcoaceticus [Aird 1987]
- 62 µmol/min/mg; Saccharomyces cerevisiae [Uhteg 1979]

Localisation:
- cytoplasm; Homo sapiens [Libiad 2018]

Source tissue:
- colon (apical localization in colonic crypts); Homo sapiens [Libiad 2018]

Subunits:
- monomer (1 * 17000, SDS-PAGE); Saccharomyces cerevisiae [Uhteg 1979]

Molecular weight:
- 17000 Da (SDS-PAGE, gel filtration); Saccharomyces cerevisiae [Uhteg 1979]

pH optimum:
- 9; Saccharomyces cerevisiae [Uhteg 1979]

pI:
- 5.1 (isoelectric focusing using ampholytes pH 4-6 and pH 2-10); Saccharomyces cerevisiae [Uhteg 1979]

Stability:
- extremely labile during all ion-exchange steps; Saccharomyces cerevisiae [Chauncey 1983a]
- freezing and thawing during the later stages of purification destabilize; Saccharomyces cerevisiae [Uhteg 1979]

Storage:
- -35°C, concentrated enzyme in solution of 50 mM Tris, pH 8.0, 0.5 mM NaS2O3, 50% glycerol, stable for at least 4 months; Saccharomyces cerevisiae [Uhteg 1979]
- -40°C, 50 mM Tris-acetate, pH 8.0, 0.5 mM Na2S2O3, 50% glycerol, stable for at least 9 months; Saccharomyces cerevisiae [Chauncey 1983a]

Crystal structure:
- 1.04 A resolution crystal structure displays an exposed active site that is distinct from that of rhodanese and mercaptopyruvate sulfurtransferase; Homo sapiens [Libiad 2018]

Cloning:
- expression in Escherichia coli; Homo sapiens [Libiad 2018]

Purification:
- 70fold; Saccharomyces cerevisiae [Uhteg 1979]
- 900fold; Saccharomyces cerevisiae [Chauncey 1983a]

Renaturation:
- enzyme loses catalytic activity in 6 M guanidinium hydrochloride, renaturation after a short period of time by dialysis is rapid and complete. Renaturation after 10 weeks results in only partial restoration of enzyme activity. Full renaturation can be obtained by adding thioglycolate or 2-mercaptoethanol during denaturation. Renaturation rate is temperature dependent; Acinetobacter calcoaceticus [Aird 1990]

Names used:
- TSTD1; Homo sapiens [Libiad 2018]

References:
[Aird 1987] Aird, B.A.; Heinrikson, R.L.; Westley, J. Isolation and characterization of a prokaryotic sulfurtransferase (1987), J. Biol. Chem., 262, 17327-17335.
[Uhteg 1979] Uhteg, L.; Westley, J. Purification and steady-state kinetic analysis of yeast thiosulfate reductase (1979), Arch. Biochem. Biophys., 195, 211-222.
[Chauncey 1983a] Chauncey, T.R.; Westley, J. Improved purification and sulfhydryl analysis of thiosulfate reductase (1983), Biochim. Biophys. Acta, 744, 304-311.
[Chauncey 1983b] Chauncey, T.R.; Westley, J. The catalytic mechanism of yeast thiosulfate reductase (1983), J. Biol. Chem., 258, 15037-15045.
[Aird 1990] Aird, B.A.; Horowitz, P.M. A physical characterization of sulfane sulfurtransferase (1990), Biochim. Biophys. Acta, 1038, 10-17.
[Libiad 2018] Libiad, M.; Motl, N.; Akey, D.L.; Sakamoto, N.; Fearon, E.R.; Smith, J.L.; Banerjee, R. Thiosulfate sulfurtransferase-like domain-containing 1 protein interacts with thioredoxin (2018), J. Biol. Chem., 293, 2675-2686 .